Relations of Homo sapiens BGN in Comparative Toxicogenomics Database, through Pathway Commons
This database curates links between chemicals and genes. Its gene-to-gene pairs are inferred by rule, often only because both genes are linked to the same chemical, so the cited papers may not show a direct effect.

BGN changes the state of ABCC1 [PMID 15579473, 15672542, 35234341]; ACTB [PMID 20043646, 35234341]; ACTN1 [PMID 20043646, 35234341]; ACTN4 [PMID 20043646, 35234341]; AGT [PMID 20977208, 26111765, 31144504, 35234341]; AKR1B1 [PMID 11306073, 35234341]; ALB [PMID 23791970, 35234341]; ALDH2 [PMID 22339434, 35234341]; ALDH3B1 [PMID 20699116, 35234341]; ALDOA [PMID 20043646, 35234341]; APOA1 [PMID 18778096, 35234341]; AS3MT [PMID 22955273, 25349987, 35234341]; ATF4 [PMID 24515801, 35234341]; ATP5F1A [PMID 19374891, 35234341]; BID [PMID 16219905, 35234341]; CA2 [PMID 20043646, 35234341]; CAP1 [PMID 20043646, 35234341]; CAPZB [PMID 20043646, 35234341]; CASP3 [PMID 12140745, 16322078, 17263905, 18594523, 21187080, 24036456 and 2 more]; CASP7 [PMID 24515801, 35234341]; CASP8 [PMID 24515801, 35234341]; CCL2 [PMID 10919993, 35234341]; CCL5 [PMID 10919993, 35234341]; CDK2 [PMID 26910110, 35234341]; CFL1 [PMID 20043646, 35234341].
BGN changes the state of CXCL8 [PMID 10919993, 20457211, 35234341]; CYP3A4 [PMID 18206979, 35234341]; DPYSL2 [PMID 19374891, 35234341]; DYNLT3 [PMID 20043646, 35234341]; ENO1 [PMID 19374891, 35234341]; GAPDH [PMID 21827172, 35234341]; GSTA1 [PMID 12147362, 35234341]; GSTA3 [PMID 15454730, 15595823, 35234341]; GSTA4 [PMID 15829614, 35234341]; GSTM1 [PMID 22085405, 35234341]; GSTP1 [PMID 9463521, 18232660, 35234341]; GSTZ1 [PMID 9396740, 11327815, 12852784, 15173170, 35234341]; HRAS [PMID 9345283, 35234341]; HSP90AA1 [PMID 18232660, 35234341]; HSPA1A [PMID 18232660, 35234341]; HSPA1L [PMID 18232660, 35234341]; HSPA5 [PMID 18232660, 35234341]; HSPA9 [PMID 18232660, 35234341]; HSPD1 [PMID 18232660, 35234341]; IFNG [PMID 17079650, 18214930, 35234341]; IL10 [PMID 18214930, 35234341]; IL13 [PMID 17079650, 18214930, 35234341]; IL1B [PMID 19627980, 35234341]; IL4 [PMID 18214930, 35234341]; IL6 [PMID 17079650, 35234341].
BGN changes the state of LRRC59 [PMID 20043646, 35234341]; MMP2 [PMID 14672615, 15147517, 35234341]; MMP9 [PMID 15147517, 17015178, 35234341]; NFKB1 [PMID 17640567, 35234341]; PARP1 [PMID 14660655, 16112521, 24036456, 24515801, 26887594, 35234341]; PDIA3 [PMID 18232660, 35234341]; PHGDH [PMID 20043646, 35234341]; PIN1 [PMID 23231502, 35234341]; PKM [PMID 27978618, 35234341]; PRDX1 [PMID 18232660, 35234341]; PTK2 [PMID 11488593, 12140745, 14660655, 16322078, 16337876, 17263905 and 11 more]; RELA [PMID 17640567, 35234341]; SAMHD1 [PMID 20043646, 35234341]; SCARB1 [PMID 22442701, 35234341]; SERBP1 [PMID 20043646, 35234341]; SIRT1 [PMID 35234341]; SIRT3 [PMID 21449565, 35234341]; SOD1 [PMID 31162603, 35234341]; SOD2 [PMID 19374891, 35234341]; SRP9 [PMID 20043646, 35234341]; TLR4 [PMID 19627980, 35234341]; TNF [PMID 17079650, 35234341]; TP53 [PMID 11050162, 12807757, 30658077, 35234341]; TPI1 [PMID 19374891, 35234341]; TUBA1B [PMID 20043646, 35234341].
BGN changes the state of VDAC2 [PMID 20043646, 35234341]; VIM [PMID 20043646, 35234341].
BGN controls expression of MKI67 [PMID 35234341].
BGN controls production of 4-hydroxynon-2-enal [PMID 35234341]; glutathione [PMID 35234341]; malonaldehyde [PMID 35234341].
BGN has its expression controlled by NOG [PMID 27188386]; TGFB1 [PMID 30165855].
BGN is affected by 17beta-estradiol [PMID 19429434, 21185374, 30165855]; 2,2',4,4'-Tetrabromodiphenyl ether [PMID 31675489]; 2,3,7,8-tetrachlorodibenzodioxine [PMID 21570461, 22574217, 26377647, 34747641]; 2,4,6-tribromophenol [PMID 31675489]; 5-aza-2'-deoxycytidine [PMID 23300844]; Aflatoxin B2 alpha [PMID 30157460]; Dasatinib [PMID 20579391]; Lactic Acid [PMID 30851411]; Resveratrol [PMID 23557933]; aflatoxin B1 [PMID 30157460]; aluminium oxide [PMID 19464052]; aristolochic acid A [PMID 33212167]; benzo[a]pyrene [PMID 27901495, 30157460]; benzo[e]pyrene [PMID 30157460]; beta-naphthoflavone [PMID 32858204]; cadmium atom [PMID 29741670, 35301059]; chromium atom [PMID 21437242]; cisplatin [PMID 23300844]; cobalt dichloride [PMID 22079246]; crocidolite asbestos [PMID 29553831]; dexamethasone [PMID 25047013]; diazepam [PMID 19114084]; diazinon [PMID 22964155]; dioxygen [PMID 24205000, 26516004]; dorsomorphin [PMID 27188386].
BGN is affected by doxorubicin [PMID 29385562, 29803840]; erastin [PMID 35234341]; ethanol [PMID 29432896]; isotretinoin [PMID 20436886]; methapyrilene [PMID 30157460]; niclosamide [PMID 36318118]; paracetamol [PMID 22230336]; phenylmercury acetate [PMID 26272509, 27188386]; potassium chromate [PMID 22714537]; raloxifene hydrochloride [PMID 15576828, 19429434]; temozolomide [PMID 31758290]; trichostatin A [PMID 24935251, 26272509, 27188386]; tris(2-butoxyethyl) phosphate [PMID 29024780]; uranium atom [PMID 15672453]; valproic acid [PMID 23179753, 26272509, 27188386, 29154799].
BGN is in a complex with OTUB1; SLC7A11.